Candidate Homo sapiens genes, from OCR of the figure and alias matching: FAS, TRADD, TRAF2, TRAF5, FADD, UNK, BID, C3, BAD, BAX, C9, XIAP, APAF1

Caption: Apoptosis pathways in cancer. Activation of the death receptor pathway by FAS, TRAIL or TNFα leads to two mechanisms of downstream signaling. TRAIL or FAS ligand promotes the interaction of the FAS receptor with FADD and caspase-8 to form the DISC complex. TNFα promotes transient recruitment of the TNF receptor 1 (TNFR1) with TRADD, TRAF2, TRAF5, cIAP1/2 and RIP, which form signaling complex I. Complex I triggers a number of downstream signals, such as NF-κB, JNK and p38, to promote survival by inducing the expression of antiapoptotic genes, such as cFLIP, a common inhibitor of TNFR signaling. However, posttranslational modifications of complex I, such as RIP deubiquitination, can promote the dissociation of RIP1 and TRADD from the complex; they bind to FADD and caspase-8/-10 to form the apoptotic complex II. Formation of DISC or complex 2 elicits two mechanisms leading to cell death: direct induction of the executioner caspases-3 and -7 in type I cells and cleavage of Bid (tBID), which engages the intrinsic apoptotic pathway. In this pathway, stimuli, such as DNA damage or the presence of tBID, cause BAX and BAKk to interact and induce mitochondrial outer membrane permeability (MOMP). The resulting increase in MOMP leads to the release of cytochrome c and Smac into the cytoplasm. Cytochrome c recruits APAF1 and caspase-9 to promote caspase-9 auto-activation and subsequent activation of the executioner caspases. Smac interacts with xIAP to prevent the inhibition of caspase-9 and -3.
Paper: A Time to Kill: Targeting Apoptosis in Cancer. Jean L. Koff, et al. Int J Mol Sci. 2015 Feb;16(2):2942-2955. PMC4346874, F1
Pathway figure: Apoptosis pathways in cancer
